Pathway figure: Correlation between PYGO2 and IL10 expression through the Wnt/Beta-catenin signaling pathway in ESCC progression
Paper: PYGO2 regulates IL10 and plays immunosuppressive role through ESCC progression. Fereshteh Ahmadian Shalchi, et al. BMC Mol Cell Biol. 2025;26(NA). PMC12038969, F4
Possible Homo sapiens genes, matched automatically to the figure's text: APC, CTNNB1, CCND1, IL10, PYGO2, EGFR

Caption: Potential correlation between PYGO2 and IL10 expression through the Wnt/β-catenin signaling pathway in ESCC progression. Binding of Wnt ligand to FZD and LRP induces inactivation of the AXIN-APC-GSK3β destruction complex via DVL, leading to β-catenin accumulation and transition to the nucleus. Then, PYGO2 as a coactivator of the transcriptional complex (LEF/TCF/β-catenin), may directly activate transcription of target genes such as IL10. Furthermore, IL10 expression manifests direct correlation with FZD, WNT, LRP expression, β-catenin accumulation, and augmentation of EGFR levels in this pathway
